PI(4,5)P2 (Phosphatidylinositol-4,5-bisphosphate)
Signalling relations curated in SPIKE. Organism: Homo sapiens.

Upstream: PI3K activates (+) the regulation of PIP3 by PI(4,5)P2 by phosphorylation, acting on PI(4,5)P2
Upstream: PI3K gamma activates (+) the regulation of PIP3 by PI(4,5)P2, acting on PI(4,5)P2 [Lempi?inen 2009, PMID 19779456]
Upstream: PLCB2 activates (+) PI(4,5)P2 [Nishizuka 1992, PMID 1411571]
Downstream: PI(4,5)P2 activates (+) PIP3 [Traynor-Kaplan 1989, PMID 2549071] [Stephens 1991, PMID 1851250]
Downstream: PI(4,5)P2 inhibits (-) ABL2 by physical interaction [Plattner 2004, PMID 14993293]
Downstream: PI(4,5)P2 inhibits (-) ABL1 by physical interaction [Plattner 2004, PMID 14993293]
Downstream: PI(4,5)P2 activates (+) DAG [Nishizuka 1992, PMID 1411571]
Downstream: PI(4,5)P2 activates (+) Ca_2+ [Nishizuka 1992, PMID 1411571]